Organism: Escherichia coli K-12 MG1655
EC: 2.5.1.55
Location: Cytoplasm
General function: Involved in catalytic activity
Specific function: Synthesis of KDO 8-P which is required for lipid A maturation and cellular growth

Reactions
D-Arabinose 5-phosphate + Phosphoenolpyruvic acid + Water => Phosphate + 3-deoxy-D-manno-octulosonate 8-phosphate + 3-Deoxy-D-manno-octulosonate 8-phosphate

Metabolites
3-Deoxy-D-manno-octulosonate 8-phosphate; D-Arabinose 5-phosphate; Inorganic phosphate; Phosphate; Phosphoenolpyruvic acid; Water

Gene Ontology
Component: cell part; cytoplasm; intracellular part
Function: 3-deoxy-8-phosphooctulonate synthase activity; catalytic activity; transferase activity; transferase activity, transferring alkyl or aryl (other than methyl) groups
Process: biosynthetic process; metabolic process

References
PMID 11371194, PMID 9278503, PMID 7775423, PMID 16738553, PMID 9298646, PMID 8905232, PMID 7543480, PMID 10926505, PMID 3039295

Protein: 2-dehydro-3-deoxyphosphooctonate aldolase (kdsA, b1215, UniProt P0A715); also called 3-deoxy-D-manno-octulosonic acid 8-phosphate synthase, KDO-8-phosphate synthase, KDO 8-P synthase, KDOPS, Phospho-2-dehydro-3-deoxyoctonate aldolase